Hydrogen sulfide biosynthesis in Escherichia coli (strain 55989 / EAEC)

Class: Sulfur metabolism

Sub-pathway: sulfite from sulfate
Step 1 of 3: Sulfate adenylyltransferase subunit 2, gene cysD (EC55989_3025), UniProt B7LEH0, EC 2.7.7.4
  sulfate + ATP + H(+) = adenosine 5'-phosphosulfate + diphosphate [RHEA:18133]
  Evidence for the pathway: by sequence model
Step 1 of 3: Sulfate adenylyltransferase subunit 1, gene cysN (EC55989_3024), UniProt B7LEG9, EC 2.7.7.4
  sulfate + ATP + H(+) = adenosine 5'-phosphosulfate + diphosphate [RHEA:18133]
  Evidence for the pathway: by sequence model
Step 2 of 3: Adenylyl-sulfate kinase, gene cysC (EC55989_3023), UniProt B7LEG8, EC 2.7.1.25
  adenosine 5'-phosphosulfate + ATP = 3'-phosphoadenylyl sulfate + ADP + H(+) [RHEA:24152]
  Evidence for the pathway: by sequence model
Step 3 of 3: Phosphoadenosine 5'-phosphosulfate reductase, gene cysH (EC55989_3036), UniProt B7LEI1, EC 1.8.4.8
  [thioredoxin]-disulfide + sulfite + adenosine 3',5'-bisphosphate + 2 H(+) = [thioredoxin]-dithiol + 3'-phosphoadenylyl sulfate [RHEA:11724]
  Location: Cytoplasm
  Function: Catalyzes the formation of sulfite from phosphoadenosine 5'-phosphosulfate (PAPS) using thioredoxin as an electron donor.
  Evidence for the pathway: by sequence model

Sub-pathway: hydrogen sulfide from sulfite (NADPH route)
Step 1 of 1: Sulfite reductase [NADPH] hemoprotein beta-component, gene cysI (EC55989_3037), UniProt B7LEI2, EC 1.8.1.2
  hydrogen sulfide + 3 NADP(+) + 3 H2O = sulfite + 3 NADPH + 4 H(+) [RHEA:13801]
  Cofactors: siroheme, [4Fe-4S] cluster
  Evidence for the pathway: by sequence model
